Tet2: innate immunity interactions
Curated in InnateDB. Organism: Mus musculus.

Complex of 3 interactors (physical association). anti bait coimmunoprecipitation, dendritic cell, bone marrow, PMID 26287468
Tet2 interacts with Atrx (physical association). coimmunoprecipitation, dendritic cell, bone marrow, PMID 26287468
Tet2 interacts with Baz1a (physical association). coimmunoprecipitation, dendritic cell, bone marrow, PMID 26287468
Tet2 interacts with Baz1b (physical association). coimmunoprecipitation, dendritic cell, bone marrow, PMID 26287468
Tet2 interacts with Chaf1a (physical association). coimmunoprecipitation, dendritic cell, bone marrow, PMID 26287468
Tet2 interacts with Chd8 (physical association). coimmunoprecipitation, dendritic cell, bone marrow, PMID 26287468
Tet2 interacts with Cmpk2 (physical association; Cmpk2 dna). chromatin immunoprecipitation assay, dendritic cell, bone marrow, PMID 26287468
Tet2 interacts with Cux1 (physical association). coimmunoprecipitation, dendritic cell, bone marrow, PMID 26287468
Tet2 interacts with Dnmt3a (physical association). coimmunoprecipitation, dendritic cell, bone marrow, PMID 26287468
Tet2 interacts with Foxk2 (physical association). coimmunoprecipitation, dendritic cell, bone marrow, PMID 26287468
Tet2 interacts with Hdac1 (physical association). affinity chromatography technology, PMID 21490601; coimmunoprecipitation, dendritic cell, bone marrow, PMID 26287468
Tet2 interacts with Hdac2 (physical association). affinity chromatography technology, PMID 21490601; coimmunoprecipitation, dendritic cell, bone marrow, PMID 26287468
Tet2 interacts with Ifit2 (physical association; Ifit2 dna). chromatin immunoprecipitation assay, dendritic cell, bone marrow, PMID 26287468
Tet2 interacts with Ikzf1 (physical association). coimmunoprecipitation, dendritic cell, bone marrow, PMID 26287468
Tet2 interacts with Il6 (physical association; Il6 dna). chromatin immunoprecipitation assay, dendritic cell, bone marrow, PMID 26287468
Tet2 interacts with Ino80 (physical association). coimmunoprecipitation, dendritic cell, bone marrow, PMID 26287468
Tet2 interacts with Mbd2 (physical association). coimmunoprecipitation, dendritic cell, bone marrow, PMID 26287468
Tet2 interacts with Ncor1 (physical association). coimmunoprecipitation, dendritic cell, bone marrow, PMID 26287468
Tet2 interacts with Ncor2 (physical association). coimmunoprecipitation, dendritic cell, bone marrow, PMID 26287468
Tet2 interacts with Nfil3 (physical association). coimmunoprecipitation, dendritic cell, bone marrow, PMID 26287468
Tet2 interacts with Phf2 (physical association). coimmunoprecipitation, dendritic cell, bone marrow, PMID 26287468
Tet2 interacts with Rsad2 (physical association; Rsad2 dna). chromatin immunoprecipitation assay, dendritic cell, bone marrow, PMID 26287468
Tet2 interacts with Sap30bp (physical association). coimmunoprecipitation, dendritic cell, bone marrow, PMID 26287468
Tet2 interacts with Smarcb1 (physical association). coimmunoprecipitation, dendritic cell, bone marrow, PMID 26287468
Tet2 interacts with Smarcc2 (physical association). coimmunoprecipitation, dendritic cell, bone marrow, PMID 26287468
Tet2 interacts with Smarce1 (physical association). coimmunoprecipitation, dendritic cell, bone marrow, PMID 26287468
Tet2 interacts with Top2a (physical association). coimmunoprecipitation, dendritic cell, bone marrow, PMID 26287468
Tet2 interacts with Top2b (physical association). coimmunoprecipitation, dendritic cell, bone marrow, PMID 26287468
Tet2 interacts with Trrap (physical association). coimmunoprecipitation, dendritic cell, bone marrow, PMID 26287468
Tet2 interacts with Wdhd1 (physical association). coimmunoprecipitation, dendritic cell, bone marrow, PMID 26287468
Tet2 interacts with Ybx1 (physical association). coimmunoprecipitation, dendritic cell, bone marrow, PMID 26287468
Tet2 interacts with Yy2 (physical association). coimmunoprecipitation, dendritic cell, bone marrow, PMID 26287468